Data on one enzyme class from the literature (BRENDA)
Reaction: 3beta-hydroxy-5beta-pregnane-20-one + NADP+ = 5beta-pregnan-3,20-dione + NADPH + H+

Seitz, H.U.; Gaertner, D.E. Enzymes in cardenolide-accumulating shoot cultures of Digitalis purpurea (1994), Plant Cell Tissue Organ Cult., 38, 337-344.
Organisms: Digitalis purpurea
Natural substrates and products: 3beta-hydroxy-5beta-pregnane-20-one + NADP+ -> 5beta-pregnane-3,20-dione + NADPH (biosynthesis of cardenolides)
Substrates and products: 3beta-hydroxy-5beta-pregnane-20-one + NADP+ <=> 5beta-pregnane-3,20-dione + NADPH (stereospecific); 5beta-pregnan-3beta-ol-20-one + NADH + H+ <=> ?
Cofactors: NADH (affinity to NADH is lower than to NADPH); NADPH
KM: 0.00139 mM for NADH; 0.0171 mM for 5beta-pregnane-3,20-dione; 0.3 mM for NADPH
Localisation: soluble
Source tissue: no activity in undifferentiated cell cultures; shoot

Stuhlemmer, U.; Kreis, W. Cardenolide formation and activity of pregnane-modifying enzymes in cell suspension cultures, shoot cultures and leaves of Digitalis lanata (1996), Plant Physiol. Biochem., 34, 85-91.
Organisms: Digitalis lanata
Natural substrates and products: 3beta-hydroxy-5beta-pregnane-20-one + NADP+ -> 5beta-pregnane-3,20-dione + NADPH (biosynthesis of cardenolides)
Substrates and products: 3beta-hydroxy-5beta-pregnane-20-one + NADP+ -> 5beta-pregnane-3,20-dione + NADPH (stereospecific)
Cofactors: NADPH
Inhibitors (-): Mg2+
Specific activity: 0.0003 µmol/min/mg (cell suspension culture); 0.00084 µmol/min/mg (leaf)
Localisation: soluble
Source tissue: cell suspension culture; leaf; shoot (light- and dark-grown)

Lindemann, P.; Luckner, M. Biosynthesis of pregnane derivatives in somatic embryos of Digitalis lanata (1997), Phytochemistry, 46, 507-513.
Organisms: Digitalis lanata, Digitalis lanata VIII
Natural substrates and products: 3beta-hydroxy-5beta-pregnane-20-one + NADP+ -> 5beta-pregnane-3,20-dione + NADPH (biosynthesis and transformation of pregnane derivates) [Digitalis lanata, Digitalis lanata VIII]
Substrates and products: 3beta-hydroxy-5beta-pregnane-20-one + NADP+ <=> 5beta-pregnane-3,20-dione + NADPH [Digitalis lanata, Digitalis lanata VIII]
Cofactors: NADPH [Digitalis lanata]
Localisation: mitochondrion [Digitalis lanata]
Source tissue: embryo (somatic embryo and proembryogenic mass) [Digitalis lanata]; leaf [Digitalis lanata]

Enzyme: EC 1.1.1.277: 3beta-hydroxy-5beta-steroid dehydrogenase.
Class: Oxidoreductases > Acting on the CH-OH group of donors > With NAD+ or NADP+ as acceptor
Synonyms: 3beta-hydroxysteroid 5beta-dehydrogenase, 3beta-hydroxysteroid 5beta-oxidoreductase, 3beta-hydroxysteroid 5beta-progesterone oxidoreductase, dehydrogenase, 3beta-hydroxy steroid 5beta
MetaCyc pathways: digitoxigenin biosynthesis